Methanol condensation cycle (MCC) for assimilation of methanol into higher alcohol with maximal carbon conservation
Synthetic Biology Applied to Carbon Conservative and Carbon Dioxide Recycling Pathways. Jean Marie François, et al. Front Bioeng Biotechnol. 2019;7:446. PMC6966089, F2

The methanol condensation cycle (MCC) for assimilation of methanol into higher alcohol with maximal carbon conservation. The MCC is a combination of the RuMP with part of the NOG allowing to avoid pyruvate decarboxylation and to bypass ATP dependency. It results in the net production of acetyl-CoA (AcCoA) from 2 methanol. Here, it is represented the metabolic pathway leading to the production of n-butanol which requires 4 methanol. Enzymes abbreviations are: Medh, NAD+-dependent methanol dehydrogenase; Hps, hexulose-6P synthase; Phi, phosphohexuloseisomerase; Tkt, transketolase, Fxkp, F6P/Xu5P phosphoketolase; Tal, transaldolase; Rpe, ribulose-5-P epimerase; Rpi, ribose-5-isomerase. Abbreviation for metabolites as in .

Automatic matches of the figure's words to Homo sapiens gene names (unchecked): RPE, TKT, MCC
